Il6st: innate immunity interactions
Curated in InnateDB. Organism: Mus musculus.

- Complex of 3 interactors (physical association). anti bait coimmunoprecipitation, PMID 7559603
- Complex of 3 interactors (physical association; Il6 dna). surface plasmon resonance, PMID 21057510
- IL6R interacts with Il6st (physical association). coimmunoprecipitation, B-cell lymphoma cell, PMID 2788034; anti bait coimmunoprecipitation, lymphocyte, PMID 2788034
- Il6st physically interacts with Ptpn11 (physical interaction). anti bait coimmunoprecipitation, PMID 7559603
- Il6st physically interacts with Socs3 (physical interaction). x-ray crystallography, PMID 16905102; isothermal titration calorimetry, PMID 16905102; affinity chromatography technology, PMID 10829066; surface plasmon resonance, PMID 10829066; unspecified method, PMID 23454976
- Jak2 interacts with Il6st (physical association). anti bait coimmunoprecipitation, PMID 7499280
- Syp physically interacts with Il6st (physical interaction). coimmunoprecipitation, fibroblast, PMID 7559603